N,N-diallyl-tyrosyl-alpha-aminoisobutyric acid-phenylalanyl-leucine
organism not stated, Comparative Toxicogenomics Database, MeSH C040643

Interactions in context:
- N,N-diallyl-tyrosyl-alpha-aminoisobutyric acid-phenylalanyl-leucine binds to and results in decreased activity of OPRD1 protein (PMID 8113989)
